# acylglycerophosphoacylglycerol

SwissLipids class SLM:000477293.
Abbreviation: BMP
Parent class: Glycerophosphoglycerols
SMILES: [O-]P(=O)(OCC(CO[*])O[*])OCC(CO[*])O[*]
ChEBI: CHEBI:83237
Lipid structures in the class: 2463